Ccdc91 (MGI:MGI:1914265)
GO-CAM causal activity model. Organism: Mus musculus.

Annotated activities:
- Ccdc91 has identical protein binding; input Ccdc91 [PMID 11591653]